Tnnt1 (MGI:MGI:1333868)
Organism: Mus musculus
Type: Gene Ontology causal activity model

Annotated activities:
- Tnnt1 acts causally upstream of or within transition between fast and slow fiber [direct assay: PMID 18978355]